SynGO synapse annotation of Grin2c
Organism: Mus musculus
Type: Gene Ontology causal activity model
Rationale: Fig.3: "Spontaneous mossy fiber-granule cell EPSCs" - "The current-voltage plots of the magnitude of the fast component (peak amplitude of the fast component) were linear in all four genotypes, consistent with the properties of non-NMDA receptor responses. In contrast, the amplitude of the slow component (10 msec after the peak of the fast component) was reduced at hyperpolarized potentials in both the wild-type and NR2A-/- mutant mice (Fig. 3 B). This reduction was more marked in the NR2C-/- mutant mice, and the slow component nearly disappeared in the NR2A-/-/NR2C-/- mutant mice (Fig.3 B). " Fig.4: "Granule cell EPSCs elicited by mossy fiber stimulation" - "The decay time, however, was slightly slower in the NR2A-/- mutant mice than in the wild-type mice and was faster in the NR2C-/- mutant mice (Table 1)" Abstract: "The NR2A and NR2C subunits thus contribute to distinct NMDA receptor-mediated excitatory transmission in mossy fiber-granule cell synapses in the mature cerebellum". Experimental description: "Generation of NR2A- and/or NR2C-deficient mice"

Annotated activities:
1. transmitter-gated monoatomic ion channel activity involved in regulation of postsynaptic membrane potential, enabled by Grin2c [knockout, patch-clamp recording: PMID 8987814]
   occurs in: glutamatergic synapse (part of cerebellum) [PMID 8987814]

Gene products: Grin2c